# Barttin (gene BSND, UniProt Q8WZ55, HMDBP08179, locus 1p32.1)

Organism: Homo sapiens
Location: Cell membrane; Cytoplasm; Multi-pass membrane protein
Specific function: Functions as a beta-subunit for CLCNKA and CLCNKB chloride channels. In the kidney CLCNK/BSND heteromers mediate chloride reabsorption by facilitating its basolateral efflux. In the stria, CLCNK/BSND channels drive potassium secretion by recycling chloride for the basolateral SLC12A2 cotransporter

## Associated metabolites
Chloride ion

## References
PMID 15489334, PMID 11687798, PMID 11734858, PMID 12111250, PMID 12761627, PMID 12574213